EC 2.1.1.140: (S)-coclaurine-N-methyltransferase

Class: Transferases (EC 2.-.-.-) > Transferring one-carbon groups (EC 2.1.-.-) > Methyltransferases (EC 2.1.1.-)
Reaction catalysed:
- (S)-coclaurine + S-adenosyl-L-methionine = (S)-N-methylcoclaurine + S-adenosyl-L-homocysteine + H(+)
Rhea reactions: (S)-coclaurine + S-adenosyl-L-methionine = (S)-N-methylcoclaurine + S-adenosyl-L-homocysteine + H(+) (RHEA:17409)
Comments:
- The enzyme is specific for the (S)-isomer of coclaurine.
- Norcoclaurine can also act as an acceptor.
Pathways recorded on its proteins:
- Alkaloid biosynthesis; (S)-reticuline biosynthesis; (S)-reticuline from (S)-norcoclaurine (1)
- Alkaloid biosynthesis (1)

Swiss-Prot proteins (2 in 2 organisms):
- Papaver somniferum (Opium poppy): CNMT (Q7XB08)
- Thalictrum flavum subsp. glaucum (Yellow meadow rue): fCNMT (Q5C9L6)
